Curated chemical-gene interactions, Comparative Toxicogenomics Database
Organism: Homo sapiens

The compound results in increased expression of mRNA:
- BMP6, CXCL8, EREG, IL1A, IL1B, IL24, MET, PID1, PTGS2, SLC7A11, SLPI (PMID 32816093)

The compound results in decreased activity of protein:
- ABCB4 (PMID 28437613)

Effects on cell and tissue processes:
- the compound results in increased cell death, in Lung, Cell Line, Tumor (PMID 2233830)
- the compound results in decreased regulation of blood pressure, in Blood Vessels (PMID 3863029, 6653649, 6995132)
- the compound results in decreased regulation of heart rate, in Heart (PMID 6653649)

Compound: Penbutolol (MeSH D010394)
